Slc25a10 (RGD:621430)
Organism: Rattus norvegicus
Type: Gene Ontology causal activity model
Gene products: Slc25a10

Activities:
1. malate transmembrane transporter activity, enabled by Slc25a10 [direct assay: PMID 9733776]